Pathway figure: Fucoidan from Marine Macroalgae: Biological Actions and Applications in Regenerative Medicine, Drug Delivery Systems and Food Industry
Paper: Fucoidan from Marine Macroalgae: Biological Actions and Applications in Regenerative Medicine, Drug Delivery Systems and Food Industry. Grace Sathyanesan Anisha, et al. Bioengineering (Basel). 2022 Sep;9(9):472. PMC9495336, F3
Possible Homo sapiens genes, matched automatically to the figure's text: KEAP1, SLC7A11, SIRT1
Possible Mus musculus genes, matched automatically to the figure's text: Keap1, Slc7a11, Sirt1

Caption: Hepatoprotective action of fucoidan. Fucoidan increases the levels of glutathione peroxidase-4, glutathione and hepcidin; ameliorates alcohol-induced ferroptosis damage in the liver by up-regulation of p62/Keap1/Nrf2/SLC7A11 pathway; activates SIRT1/AMPK/PGC1α signaling pathway in non-alcoholic liver disease. (Green arrows indicate increase in synthesis or up-regulation of gene expression). Glutathione peroxidase and glutathione scavenge free radicals. Hepcidin reduces iron absorption through ubiquitin-dependent proteasome degradation of divalent metal transporter-1 (DMT1); p62 recruits ubiquitinated Keap1 proteins to autophagosomes and promotes expression of Nrf2; Nrf2 promotes downstream gene transcription of SLC7A11; SLC7A11 is a transmembrane protein responsible for the cystine/glutamate antiporter to import cystine for glutathione biosynthesis and antioxidant defense. Fucoidan activates SIRT1/AMPK/PGC1α signaling pathway which reduces lipotoxicity-related oxidative stress and inflammation. Fucoidan reduces ROS in hepatocytes; reduces the levels of malondialdehyde, divalent metal transporter-1 and ferroportin-1 to prevent iron overload. (Red arrows indicate decrease in synthesis or activity).
